Enzyme: CDK17 (cyclin dependent kinase 17)
Organism: Homo sapiens
Source: iPTMnet

Substrates (phosphorylation sites) (1):
- CDK17 (cyclin dependent kinase 17): S137 (HPRD); S146 (HPRD); S180 (HPRD); S9 (HPRD); PMID 17192257, 18691976, 18669648, 20068231, 18212344
